Regulated operon: zwf
Species: Bacillus subtilis 168
Database: DBTBS 4.1

Genes
Genes Synonyms Direction Genome position Function COG ID
zwf yqjJ + 2479156..2480625 COG0364G

Operon evidence: Northern blotting; upstream and downstream genes are on the opposite strand
Reference: BSORF

Promoters

No Data

Terminator

Terminator sequence Absolute position Position from stop codon Free energy [kcal/mol] Downstream of
AAAAAGCCGAAATAGTTTACTAAGCATTTTCGGTCTTTTTTACGCTGAAC
     >>>>>>>>>>>>>   <<<<<<<<<<<<<
2480639..2480667
14..42
-7.9
zwf
